Organism: Streptococcus equi subsp. zooepidemicus (strain H70)

Member: Phosphate acyltransferase, gene plsX (SZO_00230), UniProt C0MC99, EC 2.3.1.274
  a fatty acyl-[ACP] + phosphate = an acyl phosphate + holo-[ACP] [RHEA:42292]
  Location: Cytoplasm
  Evidence for the pathway: by sequence model
Member: Glycerol-3-phosphate acyltransferase, gene plsY (SZO_08220), UniProt C0ME59, EC 2.3.1.275
  an acyl phosphate + sn-glycerol 3-phosphate = a 1-acyl-sn-glycero-3-phosphate + phosphate [RHEA:34075]
  Location: Cell membrane; Multi-pass membrane protein
  Function: Catalyzes the transfer of an acyl group from acyl-phosphate (acyl-PO(4)) to glycerol-3-phosphate (G3P) to form lysophosphatidic acid (LPA). This enzyme utilizes acyl-phosphate as fatty acyl donor, but not acyl-CoA or acyl-ACP.
  Evidence for the pathway: by sequence model

Pathway: phospholipid metabolism (lipid metabolism) in Streptococcus equi subsp. zooepidemicus (strain H70).
